lsm8 (ZFIN:ZDB-GENE-070629-3)
Organism: Danio rerio
Type: Gene Ontology causal activity model

Annotated activities:
- lsm8 acts causally upstream of or within T cell differentiation [genetic interaction: PMID 27880902]
- lsm8 acts causally upstream of or within RNA splicing [mutant phenotype: PMID 27880902]
- lsm8 acts causally upstream of or within mRNA processing [mutant phenotype: PMID 27880902]